Pathway figure: Schematic presentation of the Beta-glucan biosynthetic pathway in cereals
Paper: Beta-Glucan as a Soluble Dietary Fiber Source: Origins, Biosynthesis, Extraction, Purification, Structural Characteristics, Bioavailability, Biofunctional Attributes, Industrial Utilization, and Global Trade. Apurva Singla, et al. Nutrients. 2024 Mar;16(6). PMC10975496, F1

Caption: Schematic presentation of the β-glucan biosynthetic pathway in cereals. CO2: carbon dioxide, D-Glucose-6-P: D-Glucose-6-Phosphate, α-D-Glucose-1-P: α-D-Glucose-1-Phosphate, UDP-Glucose: uridine diphosphate, SBE: starch branching enzyme, GBSS-1: granule bound starch synthase-1, Cslf6: Cellulose synthase-like family 6, DP: degree of polymerization. Red arrows indicate the site of action of the lichenase enzyme
